Ncoa3 (nuclear receptor coactivator 3)
Mus musculus, PhosphoSitePlus regulatory sites

Protein type: ACETYLTRANSFERASE; Acetyltransferase; EC 2.3.1.48; Motility/polarity/chemotaxis; Nuclear receptor co-regulator; Transcription, coactivator/corepressor
UniProt: O09000

Modified sites with a known effect (9):
- S498 phosphorylation: SPAAGAHsPMGPSGN | domain NCOA_u2 | process: carcinogenesis, inhibited; cell growth, inhibited; cell differentiation, induced; transcription, inhibited; signaling pathway regulation | note: inhibits insulin/IGF1 signaling | PMID 20534466
- S536 phosphorylation: SLLSTLSsPGPKLDN | domain NCOA_u2 | process: carcinogenesis, inhibited; cell growth, inhibited; cell differentiation, induced; transcription, inhibited; signaling pathway regulation | note: inhibits insulin/IGF1 signaling | PMID 20534466
- R839 methylation: PQPVQSVrPPYNRAV | function: protein degradation | process: transcription, inhibited | protein binding: CBP (induced) | PMID 17043108
- R844 methylation: SVRPPYNrAVSLDSP | function: protein degradation | process: transcription, inhibited | protein binding: CBP (induced) | PMID 17043108
- S847 phosphorylation: PPYNRAVsLDSPVSV | function: methylation; phosphorylation | process: carcinogenesis, inhibited; cell growth, inhibited; cell differentiation, induced; transcription, inhibited; signaling pathway regulation | note: inhibits insulin/IGF1 signaling; S847 phosphorylation antagonizes Src-3 methylation | PMID 17043108; 20534466
- S850 phosphorylation: NRAVSLDsPVSVGSG | process: carcinogenesis, inhibited; cell growth, inhibited; cell differentiation, induced; transcription, inhibited; signaling pathway regulation | note: inhibits insulin/IGF1 signaling | PMID 20534466
- R1178 dimethylation: TNTPKQLrMQLQQRL | function: protein degradation | process: transcription, inhibited | protein binding: CBP (induced) | PMID 17043108
- R1184 dimethylation: LRMQLQQrLQGQQFL | function: protein degradation | process: transcription, inhibited | protein binding: CBP (induced) | PMID 17043108
- R1195 dimethylation: QQFLNQSrQALEMKM | function: protein degradation | process: transcription, inhibited | protein binding: CBP (induced) | PMID 17043108
